DNA damage-binding protein 2 (gene DDB2, UniProt Q92466, HMDBP10931, locus 11p12-p11); also called DDB p48 subunit, DDBb, Damage-specific DNA-binding protein 2, UV-DDB 2, UV-damaged DNA-binding protein 2

Organism: Homo sapiens
Location: Nucleus
General function: Involved in damaged DNA binding
Specific function: Required for DNA repair. Binds to DDB1 to form the UV- damaged DNA-binding protein complex (the UV-DDB complex). The UV- DDB complex may recognize UV-induced DNA damage and recruit proteins of the nucleotide excision repair pathway (the NER pathway) to initiate DNA repair. The UV-DDB complex preferentially binds to cyclobutane pyrimidine dimers (CPD), 6-4 photoproducts (6-4 PP), apurinic sites and short mismatches. Also appears to function as the substrate recognition module for the DCX (DDB1- CUL4-X-box) E3 ubiquitin-protein ligase complex DDB1-CUL4-ROC1 (also known as CUL4-DDB-ROC1 and CUL4-DDB-RBX1). The DDB1-CUL4- ROC1 complex may ubiquitinate histone H2A, histone H3 and histone H4 at sites of UV-induced DNA damage. The ubiquitination of histones may facilitate their removal from the nucleosome and promote subsequent DNA repair. The DDB1-CUL4-ROC1 complex also ubiquitinates XPC, which may enhance DNA-binding by XPC and promote NER. Isoform D1 and isoform D2 inhibit UV-damaged DNA repair
Domains: WD40 (PF00400)

Associated metabolites:
Pyrimidine; Cyclobutane

References:
PMID 14702039, PMID 15489334, PMID 19608861, PMID 18669648, PMID 19690332, PMID 17081983, PMID 18187866, PMID 16678110, PMID 8530102, PMID 14751237, PMID 9632823, PMID 9892649, PMID 10777490, PMID 10777491, PMID 10882109, PMID 11278856, PMID 11673459, PMID 11705987, PMID 12732143, PMID 12944386, PMID 15882621, PMID 16223728, PMID 16260596, PMID 17079684, PMID 16527807, PMID 16713579, PMID 16949367, PMID 16964240, PMID 17041588, PMID 16473935, PMID 17635991, PMID 18593899, PMID 8798680